ZFAND5
Organism: Homo sapiens
Identifier: O76080
Protein name: AN1-type zinc finger protein 5

Regulation collected from pathway and interaction resources:
RIPK1 (Receptor-interacting serine/threonine-protein kinase 1) acts on ZFAND5 [CancerCellMap, HPRD, NetPath, PhosphoPoint; PMID 14754897]
Signalling regulators without a cited paper, each activates ZFAND5: FOXO4 [Wang]
AR (Androgen receptor) regulates transcription of ZFAND5 [HTRIdb; PMID 20610535]
FOXP3 (Forkhead box protein P3) regulates transcription of ZFAND5 [HTRIdb; PMID 20554955]
Binding partners, no direction known: IKBKG [HPRD, NetPath, SPIKE; PMID 14754897, 16189514]; PSMD6 [HPRD, SPIKE; PMID 16424905]; RAD23B [DOMINO, HINT, HPRD, SPIKE; PMID 16424905, 30254168]; TNFAIP3 [CancerCellMap, HPRD, NetPath; PMID 14754897]; TRAF6 [CancerCellMap, HPRD, NetPath; PMID 14754897]; UBC [DOMINO, HINT, Lit-BM-17, SPIKE; PMID 16424905, 21923101, 30254168]; ZFAND5 [HPRD, NetPath; PMID 14754897]

Intercellular roles and location: intracellular